DNAJB4 (DnaJ (Hsp40) homolog, subfamily B, member 4)
Signalling relations curated in SPIKE. Organism: Homo sapiens.

- Interacts with: MAP3K3 (Y2H) [PMID 14743216, 17145710]